revefenacin
Rattus norvegicus, Comparative Toxicogenomics Database, MeSH C583570

Effects on cell and tissue processes:
- revefenacin affects G protein-coupled acetylcholine receptor signaling pathway, in Trachea (PMID 29736245)
